Pathway figure: A, Depiction of the domain organization of the AIIb and B3 subunits in an extended conformation
Paper: Integrin αIIbβ3. Kamila Bledzka, et al. Circ Res. ;112(8):1189-1200. PMC3711133, F2
Candidate Homo sapiens genes, from OCR of the figure and alias matching: EGF, GOLPH3, BHLHE22

Caption: A, Depiction of the domain organization of the αIIb and β3 subunits in an extended conformation. B, Pathway for activation of αIIbβ3. Inside-out signaling can be induced by different agonists, usually binding to a G-protein coupled receptor, which initiate signaling pathways that lead to the cytoplasmic tails of αIIbβ3. Inside-out signaling to activate the receptor begins with unclasping of the membrane proximal complex between the αIIb and β3 cytoplasmic tails. Talin and kindlin cooperate in this activation process. Their separation triggers dissociation of the transmembrane complex of the subunits. These changes then trigger a conformational switch in the integrin extracellular domain, resulting in its conversion from a bent conformation in its resting state to an extended conformation in which it becomes competent to bind soluble ligands. The subsequent outside-in signaling initiated by ligand binding is transmitted back to the cytoplasmic tails to trigger intracellular responses. Portions of this figure are adapted from reference . EGF indicates epidermal growth factor; MIDAS, metal ion–dependent adhesion site; and PSI, plexin-semaphorin-integrin.
